Organism: Homo sapiens
Source: CORUM
Cell line: HEK293 cells
Purification: anti bait coimmunoprecipitation
Reference: PMID 19380580

Subunits (4):
- IKBKE (inhibitor of nuclear factor kappa B kinase subunit epsilon): Inhibitor of nuclear factor kappa-B kinase subunit epsilon
- TANK (TRAF family member associated NFKB activator): TRAF family member-associated NF-kappa-B activator
- TBK1 (TANK binding kinase 1): Serine/threonine-protein kinase TBK1
- TRAF3 (TNF receptor associated factor 3): TNF receptor-associated factor 3

Complex: IKBKE-TANK-TBK1-TRAF3 complex
Viruses have evolved several strategies to evade the immune system of the host. TBK1 can form a complex with TRAF3, TANK and IKKepsilon in the cytoplasm, which is a crucial step in the IRF3 activation. SARS-CoV-2 M protein interacts with TBK1, and induces TBK1 degradation via K48-linked ubiquitination. Reduced TBK1 protein levels further impair the formation of the TRAF3-TANK-TBK1-IKKepsilon complex leading to inhibition of IFN-I production. (PMID: 34084167; 19380580)
Synonyms: TBK1-IKKepsilon-TRAF3-TANK complex
Functions: pattern recognition receptor signaling pathway; modulation by virus of host process; positive regulation of type I interferon production; RIG-I signaling pathway; response to dsRNA; innate immune response; defense response to virus
